# nucleoporin p58/p45
KEGG ortholog K14307
Symbol: NUPL1, NUP49

## Pathways
Nucleocytoplasmic transport (map03013)
Amyotrophic lateral sclerosis (map05014)

## Functional classification
KEGG Orthology (KO) > Brite Hierarchies > Protein families: genetic information processing > Messenger RNA biogenesis
Messenger RNA biogenesis > Eukaryotic type > mRNA surveillance and transport factors > Transport factors > Nuclear pore complex

## Genes in model organisms
Homo sapiens (human): NUP58
Mus musculus (house mouse): Nup58
Drosophila melanogaster (fruit fly): Nup58
Saccharomyces cerevisiae (budding yeast): NUP49
Arabidopsis thaliana (thale cress): AT4G37130
Rattus norvegicus (rat): Nup58
Danio rerio (zebrafish): nup58
Schizosaccharomyces pombe (fission yeast): nup45
Oryza sativa japonica (Japanese rice): 4347240, 9267365

## Cross-references
COG: COG5651
GO: 0005487 0017056
TC: 1.I.1.1

## References
Hu T et al. Molecular and functional characterization of the p62 complex, an assembly of nuclear pore complex glycoproteins. J Cell Biol 134:589-601 (1996) PMID:8707840
Guan T et al. Structural analysis of the p62 complex, an assembly of O-linked glycoproteins that localizes near the central gated channel of the nuclear pore complex. Mol Biol Cell 6:1591-603 (1995) PMID:8589458
Schlaich NL et al. In vitro reconstitution of a heterotrimeric nucleoporin complex consisting of recombinant Nsp1p, Nup49p, and Nup57p. Mol Biol Cell 8:33-46 (1997) PMID:9017593
